ERK inactivation enhances stemness of NSCLC cells via promoting Slug-mediated epithelial-to-mesenchymal transition
ERK inactivation enhances stemness of NSCLC cells via promoting Slug-mediated epithelial-to-mesenchymal transition. Shurui Cai, et al. Theranostics. 2022;12(16):7051-7066. PMC9576621, F7

Schematic illustration of the mechanism through which ERK inactivation expands the CSC population. ERK inactivation activates the JAK/STAT signaling pathway, the activated pSTAT3 enhance expression of miR-204, which downregulates SPDEF expression. As a transcription repressor of Slug, SPDEF downregulation de-represses expression of Slug, triggering EMT and expanding the CSC population. The JAK inhibitor can block ERKi-induced Slug expression, thereby preventing expansion of CSCs.

Possible Homo sapiens genes, matched automatically to the figure's text: EPHB2, MAPK1, MAPK3, SNAI2, ITK, SLC22A3
